# beta-mannosylphosphodecaprenol---mannooligosaccharide 6-mannosyltransferase
EC 2.4.1.199
Class: Transferases > Glycosyltransferases > Hexosyltransferases
Systematic name: beta-D-mannosylphosphodecaprenol:(1->6)-alpha-D-mannosyloligosaccharide 6-alpha-D-mannosyltransferase
Also called: mannosylphospholipid-methylmannoside alpha-1,6-mannosyltransferase; beta-D-mannosylphosphodecaprenol:1,6-alpha-D-mannosyloligosaccharide 1,6-alpha-D-mannosyltransferase

Reaction
  beta-D-mannosylphosphodecaprenol + (1->6)-alpha-D-mannosyloligosaccharide = decaprenol phosphate + (1->6)-alpha-D-mannosyl-(1->6)-alpha-D-mannosyl-oligosaccharide

Reactions in KEGG
  beta-D-Mannosylphosphodecaprenol + 1,6-alpha-D-Mannosyloligosaccharide(n) <=> Decaprenol phosphate + 1,6-alpha-D-Mannosyloligosaccharide(n+1) (R06074)
  beta-D-Mannosylphosphodecaprenol + 1,6-alpha-D-Mannosyloligosaccharide <=> Decaprenol phosphate + 1,6-alpha-D-Mannosyl-1,6-alpha-D-mannosyloligosaccharide (R06046)

Substrates
  beta-D-mannosylphosphodecaprenol; (1->6)-alpha-D-mannosyloligosaccharide

Products
  decaprenol phosphate; (1->6)-alpha-D-mannosyl-(1->6)-alpha-D-mannosyl-oligosaccharide

Comment
  Involved in the formation of mannooligosaccharides in the membrane of Mycobacterium smegmatis.

History
  EC 2.4.1.199 created 1992

References
  Yokoyama K and Ballou CE. Synthesis of alpha 1----6-mannooligosaccharides in Mycobacterium smegmatis. Function of beta-mannosylphosphoryldecaprenol as the mannosyl donor. J Biol Chem 264:21621-8 (1989) PMID:2480954
